Reaction class: C1y-C5x:*-*:C1y+N1x+O1a-C1y+N1x+O5x
KEGG reaction class RC02273 (atom-type changes at the reaction centre, the different atoms and the matched atoms)

## Substrate-product pairs
- 4-Hydroxy-5-phenyltetrahydro-1,3-oxazin-2-one / 5-Phenyl-1,3-oxazinane-2,4-dione

## Reactions
- 4-Hydroxy-5-phenyltetrahydro-1,3-oxazin-2-one + NAD+ <=> 5-Phenyl-1,3-oxazinane-2,4-dione + NADH + H+ (R08310)

## Pathways
- Drug metabolism - cytochrome P450 (rn00982)

## Orthologs
- S-(hydroxymethyl)glutathione dehydrogenase / alcohol dehydrogenase [EC:1.1.1.284 1.1.1.1] (K00121)
- alcohol dehydrogenase 1/7 [EC:1.1.1.1] (K13951)
- alcohol dehydrogenase 6 [EC:1.1.1.1] (K13952)
- alcohol dehydrogenase, propanol-preferring [EC:1.1.1.1] (K13953)
- alcohol dehydrogenase 4 [EC:1.1.1.1] (K13980)
